Ortholog: zinc finger CCCH domain-containing protein 14
KEGG ortholog K23038
Symbol: ZC3H14

Diseases:
* Autosomal recessive intellectual developmental disorder (H00768)

Functional classification:
* KEGG Orthology (KO) > Brite Hierarchies > Protein families: genetic information processing > Messenger RNA biogenesis
* Messenger RNA biogenesis > Eukaryotic type > mRNA processing factors > Other processing factors

Genes in model organisms:
* Homo sapiens (human): ZC3H14
* Mus musculus (house mouse): Zc3h14
* Drosophila melanogaster (fruit fly): Nab2
* Caenorhabditis elegans (nematode): sut-2
* Rattus norvegicus (rat): Zc3h14
* Danio rerio (zebrafish): zc3h14

References:
* Kelly SM et al. Recognition of polyadenosine RNA by zinc finger proteins. Proc Natl Acad Sci U S A 104:12306-11 (2007) doi:10.1073/pnas.0701244104
